Coenzyme A biosynthesis in Nitratidesulfovibrio vulgaris (strain ATCC 29579 / DSM 644 / CCUG 34227 / NCIMB 8303 / VKM B-1760 / Hildenborough) (Desulfovibrio vulgaris)

Class: Cofactor biosynthesis

Sub-pathway: CoA from (R)-pantothenate
Step 1 of 5: Type III pantothenate kinase, gene coaX (DVU_0321), UniProt Q72F93, EC 2.7.1.33
  (R)-pantothenate + ATP = (R)-4'-phosphopantothenate + ADP + H(+) [RHEA:16373]
  Cofactors: NH4(+), K(+)
  Location: Cytoplasm
  Function: Catalyzes the phosphorylation of pantothenate (Pan), the first step in CoA biosynthesis.
  Evidence for the pathway: by sequence model
Step 4 of 5: Phosphopantetheine adenylyltransferase, gene coaD (DVU_1532), UniProt Q72BV2, EC 2.7.7.3
  (R)-4'-phosphopantetheine + ATP + H(+) = 3'-dephospho-CoA + diphosphate [RHEA:19801]
  Cofactors: Mg(2+)
  Location: Cytoplasm
  Evidence for the pathway: by sequence model
